GAS2L1 (growth arrest specific 2 like 1)
Homo sapiens, CollecTRI2

Regulator class: other regulator or complex
Content: signed links from curated resources and from text mining of abstracts (ExTRI2); counts in brackets are statements of an increase or a decrease

Repressed targets (2):
- KIT (KIT proto-oncogene, receptor tyrosine kinase): GOA; PMID 19375645
- GATA2 (GATA binding protein 2): GOA; PMID 19375645
